Curated chemical-gene interactions, Comparative Toxicogenomics Database
Organism: Xenopus laevis

The compound results in increased expression of mRNA:
- FSHB, SRD5A1, SRD5A2 (PMID 21914719)
- PRL.L, TSHB (PMID 21705715)

The compound results in decreased expression of mRNA:
- CYP19A1, FSHB, LHB, STAR (PMID 21914719)

Interactions in context:
- the compound binds to and affects the activity of AR.L protein (PMID 33049310)
- the compound binds to and results in increased activity of ESR1.L protein (PMID 33049310)
- the compound binds to and results in increased activity of ESR2.L protein (PMID 33049310)

Compound: Levonorgestrel (MeSH D016912)
